Kinetic measurements of one enzymatic reaction
Homo sapiens: Aminopeptidases (EC 3.4.11).
  forward direction; rate law Competitive inhibition; recombinant; pH 7, 37 °C; Ki(Angiotensin IV) 8.96e-06 ± 1.07e-06 M
Homo sapiens: Aminopeptidases (EC 3.4.11), LVRN (Q6Q4G3). Source: Laeverin/aminopeptidase Q, a novel bestatin-sensitive leucine aminopeptidase belonging to the M1 family of aminopeptidases (PMID 17525158).
  forward direction; rate law Michaelis-Menten; recombinant; pH 7, 37 °C; kcat/Km(Leu-4-methylcoumaryl-7-amide) 1.84e+08 ± 4.6e+06 M^-1 s^-1, Km(Leu-4-methylcoumaryl-7-amide) 7.82e-05 ± 5.5e-06 M, kcat 14.4 ± 0.6 s^-1
  forward direction; inhibited by Bestatin; rate law Competitive inhibition; recombinant; pH 7, 37 °C; Ki(Bestatin) 9.6e-07 ± 3.3e-07 M, concentration(Bestatin) 0 to 0.001 M, concentration(Leu-4-methylcoumaryl-7-amide) 2.5e-05 M, concentration(unknown compound) 0.001 mg/ml
  forward direction; inhibited by Phebestin; rate law Inhibition; recombinant; pH 7, 37 °C; concentration(Leu-4-methylcoumaryl-7-amide) 2.5e-05 M, concentration(Phebestin) 0 to 0.001 M, Ki(Phebestin) 3.02e-06 ± 6.1e-07 M, concentration(unknown compound) 0.001 mg/ml
  forward direction; inhibited by Actinonin; rate law Inhibition; recombinant; pH 7, 37 °C; Ki(Actinonin) 0.000259 ± 3.07e-05 M, concentration(Actinonin) 0 to 0.001 M, concentration(Leu-4-methylcoumaryl-7-amide) 2.5e-05 M, concentration(unknown compound) 0.001 mg/ml
  forward direction; inhibited by Amastatin; rate law Inhibition; recombinant; pH 7, 37 °C; concentration(Amastatin) 0 to 0.001 M, Ki(Amastatin) 3.45e-05 ± 1e-05 M, concentration(Leu-4-methylcoumaryl-7-amide) 2.5e-05 M, concentration(unknown compound) 0.001 mg/ml
  forward direction; inhibited by Zn2+
  forward direction; inhibited by Cu2+
  forward direction; inhibited by Co2+
  forward direction; inhibited by Ni2+
  forward direction; inhibited by Bradykinin; rate law Competitive inhibition; recombinant; pH 7, 37 °C; Ki(Bradykinin) 5.78e-05 ± 1.1e-05 M
  forward direction; inhibited by Substance P; rate law Competitive inhibition; recombinant; pH 7, 37 °C; Ki(Substance P) 4.63e-06 ± 4.9e-07 M
Homo sapiens: cytosol alanyl aminopeptidase (EC 3.4.11.14).
  forward direction; pH 7.5, 37 °C; Km(Leu-4-methylcoumaryl-7-amide) 9.1e-05 M, kcat 5.6 s^-1, kcat/Km(Leu-4-methylcoumaryl-7-amide) 6.17e+10 M^-1 s^-1
Homo sapiens: membrane alanyl aminopeptidase (EC 3.4.11.2), ANPEP (P15144). Source: Discovery of novel non- competitive inhibitors of mammalian neutral M1 aminopeptidase (APN) (PMID 28964831).
  forward direction; tissue placenta; rate law Michaelis-Menten; pH 8, 37 °C; concentration(unknown compound) 0.25 mg/ml, concentration(Leu-4-methylcoumaryl-7-amide) 1e-05 to 0.0008 M, Km(Leu-4-methylcoumaryl-7-amide) 2.5e-05 ± 4e-06 M
  forward direction; tissue placenta; inhibited by 2-(7H-Benzo[c]fluoren-7-ylidenmethyl)fluoranthene
  forward direction; tissue placenta; inhibited by 2-[(1-Cyano-3-phenanthryl)methyl]phenanthrene-1-carbonitrile
  forward direction; tissue placenta; inhibited by N1-[[2-(4-Chlorobenzoyl)hydrazino](tetrahydro-1H-pyrrol-1-yl)methylidene]-4-[5-(2-thienyl)-3-(trifluoromethyl)-1H-pyrazol-1-yl]benzene-1-sulfonamide
  forward direction; tissue placenta; inhibited by Bestatin
  forward direction; tissue placenta; inhibited by 2-(7H-Benzo[c]fluoren-7-ylidenmethyl)fluoranthene; rate law Noncompetitive inhibition; pH 8, 37 °C; Ki(2-(7H-Benzo[c]fluoren-7-ylidenmethyl)fluoranthene) 5.95e-06 M, concentration(unknown compound) 0.25 mg/ml, concentration(2-(7H-Benzo[c]fluoren-7-ylidenmethyl)fluoranthene) 5e-07 to 1e-05 M, concentration(Leu-4-methylcoumaryl-7-amide) 3e-05 to 0.0003 M
  forward direction; tissue placenta; inhibited by 2-[(1-Cyano-3-phenanthryl)methyl]phenanthrene-1-carbonitrile; rate law Noncompetitive inhibition; pH 8, 37 °C; concentration(Leu-4-methylcoumaryl-7-amide) 3e-05 to 0.0003 M, concentration(2-[(1-Cyano-3-phenanthryl)methyl]phenanthrene-1-carbonitrile) 5e-07 to 1e-05 M, Ki(2-[(1-Cyano-3-phenanthryl)methyl]phenanthrene-1-carbonitrile) 2.01e-06 M, concentration(unknown compound) 0.25 mg/ml
  forward direction; tissue placenta; inhibited by N1-[[2-(4-Chlorobenzoyl)hydrazino](tetrahydro-1H-pyrrol-1-yl)methylidene]-4-[5-(2-thienyl)-3-(trifluoromethyl)-1H-pyrazol-1-yl]benzene-1-sulfonamide; rate law Noncompetitive inhibition; pH 8, 37 °C; concentration(unknown compound) 0.25 mg/ml, concentration(Leu-4-methylcoumaryl-7-amide) 3e-05 to 0.0003 M, Ki(N1-[[2-(4-Chlorobenzoyl)hydrazino](tetrahydro-1H-pyrrol-1-yl)methylidene]-4-[5-(2-thienyl)-3-(trifluoromethyl)-1H-pyrazol-1-yl]benzene-1-sulfonamide) 1.01e-06 M, concentration(N1-[[2-(4-Chlorobenzoyl)hydrazino](tetrahydro-1H-pyrrol-1-yl)methylidene]-4-[5-(2-thienyl)-3-(trifluoromethyl)-1H-pyrazol-1-yl]benzene-1-sulfonamide) 5e-07 to 1e-05 M

Reaction: H2O + Leu-4-methylcoumaryl-7-amide <-> L-Leucine + 7-Amino-4-methylcoumarin (SABIO-RK)